Chlorpyrifos
Acyrthosiphon pisum, Comparative Toxicogenomics Database, MeSH D004390

Effects on cell and tissue processes:
- [LMA 10203 analog results in increased response to insecticide] which results in increased susceptibility to Chlorpyrifos, in Body Regions (PMID 32711767)
